SynGO synapse annotation of Kcnd2
GO-CAM causal activity model. Organism: Mus musculus.
Rationale: Fig.6: "Electron micrographs showing that Kv4.2 is differentially expressed at putative inhibitory and excitatory synapses in mouse primary visual cortex" - "A, Extrasynaptic localization of Kv4.2 immunoperoxidase labeling (arrows) at an asymmetric synapse onto a thin dendrite (D)" - "D, Extrasynaptic localization of Kv4.2 (arrows) at an asymmetric synapse onto GABA immunogold (black dots)-labeled dendrite. E, Synaptic localization of Kv4.2 at a symmetric synapse (AT2) onto a pyramidal cell soma (P). Notice that Kv4.2 is contained in the postsynaptic membrane associated with the synaptic cleft, " Fig.8: "Electron micrographs showing differential localization of Kv4.2 and Kv4.3 at GABAergic and non-GABAergic synapses in mouse primary visual cortex. A, Kv4.2 immunoperoxidase (arrows and arrowheads) expression in a GABA immunogold (black dots)-labeled section. Notice that Kv4.2 (arrows) is expressed in the spine (Sp) membrane but is excluded from the asymmetric synapse formed by a non-GABAergic Gray type 1 axon terminal (AT1). In contrast, Kv4.2 is expressed at a symmetric synapse formed by GABA immunogold-labeled Gray type 2 axon terminal. B, C, Postsynaptic localization of Kv4.3 immunoperoxidase labeling (arrows) at symmetric synapses formed by GABAergic (black dots) Gray type 2 axon terminals onto dendrite (D) and perikaryon (P). " Note: - Depending on the synapse KCND2 / Kv4.2 is present in the extrasynaptic or synaptic plasma membrane. - Based on the known transmembrane topology of the protein, the "integral component of ... membrane" term was chosen.. Experimental description: "Mice were anesthetized and perfused as described for light microscopic experiments ... "

Annotated activities:
1. activity of Kcnd2 [electron microscopy, immunodetection assay: PMID 17122053]
   occurs in: postsynaptic specialization membrane (part of GABA-ergic synapse (part of cerebral cortex)) [PMID 17122053]

Gene products: Kcnd2